Possible Homo sapiens genes, matched automatically to the figure's text: CD40, CLCF1, CCR2, CD80
Possible Mus musculus genes, matched automatically to the figure's text: Clcf1, Ccr2, Cd80

Caption: Immune and molecular mechanisms of FSGS pathogenesis. Relevant immune and inflammatory pathways leading to alterations in podocyte foot process architecture are summarized (dashed lines: hypothetical/incompletely understood pathway); please refer to text for explanation. ASC, antibody-secreting cell; B, B cell; CCR2, C-C chemokine receptor type 2; CLCF-1, cardiotrophin-like cytokine factor-1; GBM, glomerular basement membrane; JAK/STAT, Janus kinases (JAK) and signal transducer and activator of transcription proteins (STAT) signaling pathway; MCP-1, monocyte chemoattractant protein-1; Pre-T, T-cell precursor; suPAR, soluble urokinase plasminogen activator receptor; T, T cell; TNF, tumor necrosis factor; TNFR2, TNF receptor 2.
Paper: Autoimmunity in Focal Segmental Glomerulosclerosis: A Long-Standing Yet Elusive Association. Manuel Alfredo Podestà, et al. Front Med (Lausanne). 2020;7:604961. PMC7715033, F1
Pathway figure: Immune and molecular mechanisms of FSGS pathogenesis
